MNXR112895: 4-(6-hydroxypyridin-3-yl)-4-oxobutanoate,NADH:oxygen oxidoreductase (3-hydroxylating, succinate semialdehyde releasing)

Reaction: 2 NADH + 2 H(+) + O2 + 4-(6-hydroxypyridin-3-yl)-4-oxobutanoate = succinate semialdehyde + 2,5-dihydroxypyridine + 2 NAD(+) + H2O
Mass and charge balanced.
Compounds:
- NADH (MNXM10; chebi:57945), C21H27N7O14P2, charge -2, SMILES NC(=O)C1=CN([C@@H]2O[C@H](COP(=O)([O-])OP(=O)([O-])OC[C@H]3O[C@@H](N4C=NC5=C4N=CN=C5N)[C@H](O)[C@@H]3O)[C@@H](O)[C@H]2O)C=CC1
- H(+) (MNXM1; mnx:PROTON), H, charge 1, SMILES [H+]
- O2 (MNXM735438; chebi:15379), O2, charge 0, SMILES O=O
- 4-(6-hydroxypyridin-3-yl)-4-oxobutanoate (MNXM8191; chebi:66893), C9H8NO4, charge -1, SMILES O=C([O-])CCC(=O)C1=CN=C(O)C=C1
- succinate semialdehyde (MNXM172; chebi:57706), C4H5O3, charge -1, SMILES O=CCCC(=O)[O-]
- 2,5-dihydroxypyridine (MNXM888; chebi:16364), C5H5NO2, charge 0, SMILES OC1=CC=C(O)N=C1
- NAD(+) (MNXM8; chebi:57540), C21H26N7O14P2, charge -1, SMILES NC(=O)C1=CC=C[N+]([C@@H]2O[C@H](COP(=O)([O-])OP(=O)([O-])OC[C@H]3O[C@@H](N4C=NC5=C4N=CN=C5N)[C@H](O)[C@@H]3O)[C@@H](O)[C@H]2O)=C1
- H2O (WATER; mnx:WATER), H2O, charge 0, SMILES [H]O[H]
EC numbers: 1.14.13.163 (6-hydroxy-3-succinoylpyridine 3-monooxygenase)

The same reaction in each source database:
- KEGG R09472 (4-(6-hydroxypyridin-3-yl)-4-oxobutanoate,NADH:oxygen oxidoreductase (3-hydroxylating, succinate semialdehyde releasing)): 6-Hydroxy-3-succinoylpyridine + 2 NADH + 2 H+ + Oxygen <=> 2,5-Dihydroxypyridine + Succinate semialdehyde + 2 NAD+ + H2O
- MetaCyc RXN-13081: 4-(6-hydroxypyridin-3-yl)-4-oxobutanoate + 2 NADH + dioxygen + 2 H+ => 2,5-dihydroxypyridine + succinate semialdehyde + 2 NAD+ + H2O
- Rhea 33927: 4-(6-hydroxypyridin-3-yl)-4-oxobutanoate + 2 NADH + O2 + 2 H(+) = 2,5-dihydroxypyridine + succinate semialdehyde + 2 NAD(+) + H2O
- ModelSEED rxn39954 (4-(6-hydroxypyridin-3-yl)-4-oxobutanoate,NADH:oxygen oxidoreductase (3-hydroxylating, succinate semialdehyde releasing)): 2 NADH + O2 + 2 H+ + 6-Hydroxy-3-succinoylpyridine = H2O + 2 NAD + 4-Oxobutanoate + 2,5-Dihydroxypyridine
